# RegR regulon

Organism: Streptococcus pyogenes M1 GAS
Source: RegPrecise 3
Regulator type: Transcription factor
Regulation mode: repressor
Size: 12 genes in 3 operons
Method: comparative genomics reconstruction; positions are relative to the first gene's start codon

Regulated operons:
- hyl. Site: TTAGTAAATCAATTTACTTT at -54 (score 5.5). Genes: hyl (SPy1032): Hyaluronate lyase precursor (EC 4.2.2.1).
- hylD-ugl-hylE-hylF-hylG-ohl-regR. Sites: AAAGTAAACTAGTTTTGTCA at -281 (score 5.1); TGAGTAAACCGGTAAACCGA at -33 (score 4.6). Genes: hylD (SPy0634): PTS system, hyaluronate-oligosaccharide-specific IIA component (EC 2.7.1.69); ugl (SPy0632): Unsaturated glucuronyl hydrolase (EC 3.2.1.-); hylE (SPy0631): PTS system, hyaluronate-oligosaccharide-specific IIB component (EC 2.7.1.69); hylF (SPy0630): PTS system, hyaluronate-oligosaccharide-specific IIC component (EC 2.7.1.69); hylG (SPy0629): PTS system, hyaluronate-oligosaccharide-specific IID component (EC 2.7.1.69); ohl (SPy0628): Oligohyaluronate lyase (EC 4.2.2.-); regR (SPy0627): Transcriptional regulator of hyaluronate and KDG utilization, LacI family.
- kduD-kduI-kdgK-kdgA. Sites: TGACAAAACTAGTTTACTTT at -74 (score 5.1); TTGGTAAACAGGTTTACTTA at -45 (score 6.1). Genes: kduD (SPy0636): 2-dehydro-3-deoxy-D-gluconate 5-dehydrogenase (EC 1.1.1.127); kduI (SPy0637): 5-keto-4-deoxyuronate isomerase (EC 5.3.1.17); kdgK (SPy0638): 2-dehydro-3-deoxygluconate kinase (EC 2.7.1.45); kdgA (SPy0639): 2-dehydro-3-deoxyphosphogluconate aldolase (EC 4.1.2.14).

Biological process: Hyaluronate utilization
Effector: Hyaluronate oligosaccharide phosphate
Regulator family: LacI
Regulator locus tag: SPy0627
Regulog: RegR - Streptococcaceae
